Type: synthetic organic, approved drug

Targets:
- 5-HT1A receptor [HTR1A] (agonist, partial agonist; pKi 7.9; human; PMID 12388666)
- 5-HT1B receptor [HTR1B] (agonist, partial agonist; pKi 6.5; human; PMID 12388666)
- 5-HT1D receptor [HTR1D] (agonist, partial agonist; pKi 8.0; human; PMID 12388666)
- 5-HT2A receptor [HTR2A] (agonist, partial agonist; pKi 7.0; human; PMID 12388666)
- 5-HT2B receptor [HTR2B] (antagonist; pKi 7.3; human; PMID 12388666)
- 5-HT2C receptor [HTR2C] (agonist, partial agonist; pKi 6.1; human; PMID 12388666)
- 5-HT6 receptor [HTR6] (agonist, full agonist; pKi 7.5; human; PMID 8522988)
- 5-HT6 receptor [Htr6] (agonist, partial agonist; pKi 7.5; rat; PMID 9798944)
- 5-HT7 receptor [Htr7] (agonist, full agonist; pKi 7.3-8.0; rat; PMID 8394362)
- α2A-adrenoceptor [ADRA2A] (agonist; pIC50 8.3; human; PMID 36101495)
- α2A-adrenoceptor [ADRA2A] (agonist; pKi 8.3; human; PMID 36101495)
- α2A-adrenoceptor [ADRA2A] (antagonist; pKi 8.0-8.3; human; PMID 12388666, 36101495)
- α2B-adrenoceptor [ADRA2B] (agonist; pIC50 8.8; human; PMID 36101495)
- α2B-adrenoceptor [ADRA2B] (agonist; pKi 6.9; human; PMID 36101495)
- α2B-adrenoceptor [ADRA2B] (antagonist; pKi 6.9-7.5; human; PMID 12388666, 35224877)
- α2C-adrenoceptor [ADRA2C] (agonist; pKi 7.6; human; PMID 36101495)
- α2C-adrenoceptor [ADRA2C] (agonist; pIC50 7.4; human; PMID 36101495)
- α2C-adrenoceptor [ADRA2C] (antagonist; pKi 7.6; human; PMID 12388666, 36101495)
- D1 receptor [DRD1] (agonist, partial agonist; pKi 6.2; human; PMID 12388666, 1826762)
- D2 receptor [DRD2] (agonist, full agonist; pKi 7.3-8.3; human; PMID 12388666, 8301582, 7756621)
- D2 receptor [Drd2] (agonist, partial agonist; pKi 7.3; rat; PMID 1975644)
- D3 receptor [Drd3] (agonist, full agonist; pKi 7.1; rat; PMID 1975644)
- D3 receptor [DRD3] (agonist, partial agonist; pKi 7.1-8.2; human; PMID 12388666, 8301582, 7756621)
- D4 receptor [DRD4] (antagonist; pKi 6.4; human; PMID 12388666)
- D5 receptor [DRD5] (agonist, full agonist; pKi 6.3; human; PMID 12388666, 1826762)

Ligand: bromocriptine